Possible Homo sapiens genes, matched automatically to the figure's text: DECR1, BIN2, PSMA1, PSMA2, PSMA3, PSMA4, PSMA5, PSMA6, PSMA7, PSMA8, PSMB1, PSMB10, PSMB2, PSMB3, PSMB4, PSMB5, PSMB6, PSMB7, PSMB8, PSMB9, PSMC1, PSMC2, PSMC3, PSMC4, PSMC5, PSMC6, PSMD1, PSMD10, PSMD11, PSMD12, PSMD13, PSMD14, PSMD2, PSMD3, PSMD4, PSMD5, PSMD6, PSMD7, PSMD8, PSMD9, PSME1, PSME2, PSME3, PSMF1, SEM1, USP5, SNRK, PLA2G15, ACSS2, ACCS, KLK15

Caption: Interactions of BRs with other hormonal pathways. ET: BRs promote the expression of 1-aminocyclopropane-1-carboxylic acid oxidase (ACO) and 1-aminocyclopropane-1-carboxylic acid synthase (ACS) to synthesize ethylene. BRs control the transcriptional and post-transcriptional regulation of ethylene production by lengthening the half-life of the ACS protein. Ethylene biosynthesis is either negatively or positively controlled by BR, depending on the dose. BR accelerates the expression of genes associated with ethylene production, including ACS. Moreover, BR stabilizes ACS proteins by breaking down 26S proteasomes and promotes the post-transcriptional production of ACS. ABA: By encouraging the phosphorylation and activation of SnRKs, ABA is recognized by PYR/PYL/RCAR receptors and releases SnRKs from PP2C-mediated repression. Subsequently, SnRKs phosphorylate downstream transcription factors, like ABI1/2, which control the transcription of several genes that respond to stress. In addition to directly phosphorylating and activating SnRKs and ABI1/2, BIN2, a negative regulator of BR signalling, can also be inactivated by PP2C BZR1 and also directly targets ABI, suppressing its transcription to adversely affect the expression of stress-responsive genes. H2O2: BR-encouraged H2O2 levels were initiated by an NADPH-dependent pathway. When BR binds to receptor kinase BRI1, it not only raises the cellular level of H2O2, which oxidizes BZR1 at a conserved cysteine residue, but also suppresses the kinase activity of BIN2 to induce dephosphorylation of BZR1. The transcriptional activity of BZR1 is enhanced by this oxidation. ET= ethylene; ABA= abscisic acid; H2O2 = hydrogen peroxide, PP2C = protein phosphatase 2C; ABI = abscisic acid-insensitive; SNRK = SNF1-regulated protein kinase; ABRE = abscisic acid responsive element. This figure was drawn using BioRender [(https://www.biorender.com (accessed on 26 August 2023)]
Paper: Brassinosteroid Signaling Pathways: Insights into Plant Responses under Abiotic Stress. Tanveer Alam Khan, et al. Int J Mol Sci. 2023 Dec;24(24). PMC10743706, F5
Pathway figure: Interactions of BRs with other hormonal pathways
